RHEA:24902: cyclic-guanylate-specific phosphodiesterase

Enzyme classification: EC 3.1.4.52, cyclic-guanylate-specific phosphodiesterase
Equation: 3',3'-c-di-GMP + H2O = 5'-phosphoguanylyl(3'->5')guanosine + H(+)
Left side:
- 3',3'-c-di-GMP [c-di-GMP(2−)]: CHEBI:58805; formula C20H22N10O14P2, charge -2; SMILES Nc1nc2c(ncn2[C@@H]2O[C@@H]3COP(=O)([O-])O[C@H]4[C@@H](O)[C@H](n5cnc6c(=O)[nH]c(N)nc65)O[C@@H]4COP(=O)([O-])O[C@H]3[C@H]2O)c(=O)[nH]1
- H2O [water]: CHEBI:15377; formula H2O, charge 0; SMILES O
Right side:
- 5'-phosphoguanylyl(3'->5')guanosine [pGpG(3−)]: CHEBI:58754; formula C20H23N10O15P2, charge -3; SMILES Nc1nc2c(ncn2[C@@H]2O[C@H](COP(=O)([O-])O[C@H]3[C@@H](O)[C@H](n4cnc5c(=O)[nH]c(N)nc54)O[C@@H]3COP(=O)([O-])[O-])[C@@H](O)[C@H]2O)c(=O)[nH]1
- H(+) [hydron]: CHEBI:15378; formula H, charge 1; SMILES [H+]
Reaction SMILES (left to right): NC1=NC2=C(/N=C\N2[C@@H]2O[C@@H]3COP(=O)([O-])O[C@H]4[C@@H](O)[C@H](N5/C=N\C6=C5N=C(N)NC6=O)O[C@@H]4COP(=O)([O-])O[C@H]3[C@H]2O)C(=O)N1.[H]O[H]>>NC1=NC2=C(/N=C\N2[C@@H]2O[C@H](COP(=O)([O-])O[C@H]3[C@@H](O)[C@H](N4/C=N\C5=C4N=C(N)NC5=O)O[C@@H]3COP(=O)([O-])[O-])[C@@H](O)[C@H]2O)C(=O)N1.[H+]
Status: approved, chemically balanced.
Gene Ontology function: GO:0071111 cyclic-guanylate-specific phosphodiesterase activity
Cross-references: EcoCyc RXN0-4181; MetaCyc RXN0-4181; KEGG R08991

Enzymes curated in Swiss-Prot (23 proteins, 8 organisms):
- Bacillus subtilis (strain 168): pdeH, Cyclic di-GMP phosphodiesterase PdeH (P14203; experimental; PMID:23893111)
- Borreliella burgdorferi (strain ATCC 35210 / DSM 4680 / CIP 102532 / B31) (Borrelia burgdorferi): pdeA, Cyclic di-GMP phosphodiesterase PdeA (O51338; experimental; PMID:20444101)
- Escherichia coli (strain K12): pdeL, Cyclic di-GMP phosphodiesterase PdeL (P21514; experimental; PMID:15995192, PMID:24451384, PMID:26553851); pdeA, Probable cyclic di-GMP phosphodiesterase PdeA (P23842; by similarity); pdeC, Probable cyclic di-GMP phosphodiesterase PdeC (P32701; by similarity); pdeH, Cyclic di-GMP phosphodiesterase PdeH (P37646; experimental; PMID:18765794); pdeK, Probable cyclic di-GMP phosphodiesterase PdeK (P37649; by similarity); pdeG, Probable cyclic di-GMP phosphodiesterase PdeG (P75995; by similarity); dosP, Oxygen sensor protein DosP (P76129; experimental; PMID:19764732); pdeD, Probable cyclic di-GMP phosphodiesterase PdeD (P76261; by similarity); pdeN, Probable cyclic di-GMP phosphodiesterase PdeN (P76446; by similarity); pdeF, Cyclic di-GMP phosphodiesterase PdeF (P77172; experimental; PMID:20522491); pdeR, Cyclic di-GMP phosphodiesterase PdeR (P77334; experimental; PMID:17010156, PMID:23708798); pdeB, Probable cyclic di-GMP phosphodiesterase PdeB (P77473; by similarity)
- Pseudomonas aeruginosa (strain ATCC 15692 / DSM 22644 / CIP 104116 / JCM 14847 / LMG 12228 / 1C / PRS 101 / PAO1): rocR, Cyclic di-GMP phosphodiesterase RocR (Q9HX69; physiological direction left-to-right; experimental; PMID:18344366, PMID:19376848); nbdA, Cyclic di-GMP phosphodiesterase NbdA (Q9HYT3; physiological direction left-to-right; experimental; PMID:23729646); PA2567, Cyclic di-GMP phosphodiesterase PA2567 (Q9I0R8; experimental; PMID:19376848); mucR, Bifunctional diguanylate cyclase/cyclic di-GMP phosphodiesterase MucR (Q9I310; physiological direction left-to-right; experimental; PMID:23729646)
- Shewanella oneidensis (strain ATCC 700550 / JCM 31522 / CIP 106686 / LMG 19005 / NCIMB 14063 / MR-1): pdeB, Cyclic di-GMP phosphodiesterase PdeB (Q8EJM6; experimental; PMID:23794617)
- Vibrio cholerae serotype O1 (strain ATCC 39315 / El Tor Inaba N16961): cdgJ, Cyclic di-GMP phosphodiesterase CdgJ (Q9KVK6; experimental; PMID:20622061); cdpA, Cyclic di-GMP phosphodiesterase CdpA (Q9KVL2; experimental; PMID:18227161)
- Salmonella typhimurium (strain LT2 / SGSC1412 / ATCC 700720): STM0551, Probable cyclic di-GMP phosphodiesterase STM0551 (Q8ZR64; curator inference; PMID:22716649)
- Vibrio parahaemolyticus serotype O3:K6 (strain RIMD 2210633): tpdA, Cyclic di-GMP phosphodiesterase TpdA (Q87NI7; curator inference; PMID:33846117)

Literature: PMID:20622061, PMID:11297407, PMID:15994307, PMID:20444101, PMID:15995192, PMID:16081414
